Phosphatidylcholine biosynthesis in Pyrenophora tritici-repentis (strain Pt-1C-BFP) (Wheat tan spot fungus) (Drechslera tritici-repentis)

Class: Phospholipid metabolism

Member: Phosphatidylethanolamine N-methyltransferase, gene cho2, UniProt B2WFD4, EC 2.1.1.17
  a 1,2-diacyl-sn-glycero-3-phosphoethanolamine + S-adenosyl-L-methionine = a 1,2-diacyl-sn-glycero-3-phospho-N-methylethanolamine + S-adenosyl-L-homocysteine + H(+) [RHEA:11164]
  Location: Endoplasmic reticulum membrane; Multi-pass membrane protein
  Evidence for the pathway: by sequence model
